Transcription factor: GMEB1 (glucocorticoid modulatory element binding protein 1)
Species: Homo sapiens
Database: CollecTRI
Content: signed transcription factor to target gene interactions collected from curated and text-mined resources

Targets with no sign in the literature, counted as activated by default (2):
- PER2 (period circadian regulator 2): ExTRI; PMID 22544055
- TAT (tyrosine aminotransferase): ExTRI; PMID 10692587
